Reaction: Ca(2+) (MNXM128) [side 1] + 4 Na(+) (MNXM27) [side 2] + K(+) (MNXM95) [side 1] = Ca(2+) (MNXM128) [side 2] + 4 Na(+) (MNXM27) [side 1] + K(+) (MNXM95) [side 2]
Mass and charge balanced. Transport between compartments.

The same reaction in each source database:
- BiGG: Calcium [cytosol] + Potassium [cytosol] + 4 Sodium [extracellular] = 4 Sodium [cytosol] + Calcium [extracellular] + Potassium [extracellular]
- Rhea: Ca(2+)(out) + K(+)(out) + 4 Na(+)(in) = Ca(2+)(in) + K(+)(in) + 4 Na(+)(out)
- VMH: 4 Sodium [cytosol] + potassium [extracellular] + calcium(2+) [extracellular] => 4 Sodium [extracellular] + potassium [cytosol] + calcium(2+) [cytosol]

Names: Na+/Ca2+-K+ exchange

Source identifiers: BiGG NCKt, Rhea 69967, VMH NCKt
MetaNetX MNXR101920
